Pathway figure: Sources of serine
Paper: Serine and Metabolism Regulation: A Novel Mechanism in Antitumor Immunity and Senescence. Qi Wu, et al. Aging Dis. 2020 Dec;11(6):1640-1653. PMC7673844, F1
Possible Homo sapiens genes, matched automatically to the figure's text: PSAT1, PSPH, PHGDH, SHMT2, SHMT1

Caption: Sources of serine. (A) Serine can be uptaked across cell membranes through the transporters SLC7A10/SLC3A2 (in nerve cells) and SLC1A4/SLC1A5 (in other cells). (B) Serine can be produced by degradation of serine-containing proteins in the lysosome, a process that breaks down proteins which are deactivated or misfolded, such as macropinocytosis and autophagy. (C) Serine can be synthesised from glycine via the catalysis of serine hydroxymethyltransferase (SHMT1/2). (D) Serine can be generated de novo through serine synthesis pathway (SSP). The 3-phosphoglycerate (3-PG) produced by glycolysis or gluconeogenesis is first catalyzed by phosphoglycerate dehydrogenase (PHGDH) to turn into 3-phosphohydroxypyruvate (3-PH), which is combined with a molecule of glutamic acid to produce phosphoserine through the work of phosphoserine aminotransferase 1 (PSAT1), and phosphoserine is finally hydrolyzed into serine by the action of phosphoserine phosphatase (PSPH). Serine directly binds and promotes allosteric activation of the glycolytic enzyme M2 isoform of pyruvate kinase (PKM2), by contrast, PHGDH can be inhibited by serine.
